CTP biosynthesis via de novo pathway in Shewanella denitrificans (strain OS217 / ATCC BAA-1090 / DSM 15013)

Class: Pyrimidine metabolism

Sub-pathway: UDP from UMP (UMPK route)
Step 1 of 1: Uridylate kinase, gene pyrH (Sden_1556), UniProt Q12NY5, EC 2.7.4.22
  UMP + ATP = UDP + ADP [RHEA:24400]
  Regulation: Allosterically activated by GTP. Inhibited by UTP.
  Location: Cytoplasm
  Function: Catalyzes the reversible phosphorylation of UMP to UDP.
  Evidence for the pathway: by sequence model

Sub-pathway: CTP from UDP
Step 2 of 2: CTP synthase, gene pyrG (Sden_1195), UniProt Q12PZ5, EC 6.3.4.2
  UTP + L-glutamine + ATP + H2O = CTP + L-glutamate + ADP + phosphate + 2 H(+) [RHEA:26426]
  L-glutamine + H2O = L-glutamate + NH4(+) [RHEA:15889]
  UTP + NH4(+) + ATP = CTP + ADP + phosphate + 2 H(+) [RHEA:16597]
  Regulation: Allosterically activated by GTP, when glutamine is the substrate; GTP has no effect on the reaction when ammonia is the substrate. The allosteric effector GTP functions by stabilizing the protein conformation that binds the tetrahedral intermediate(s) formed during glutamine hydrolysis. Inhibited by the product CTP, via allosteric rather than competitive inhibition.
  Function: Catalyzes the ATP-dependent amination of UTP to CTP with either L-glutamine or ammonia as the source of nitrogen. Regulates intracellular CTP levels through interactions with the four ribonucleotide triphosphates.
  Evidence for the pathway: by sequence model
